Lipopolysaccharide Biosynthesis / Recycling in Escherichia coli HS
Subsystem of iEcHS_1320, a genome-scale metabolic model of Escherichia coli HS. It holds 56 reactions and 43 genes.

1. Enterobacterial common antigen (x4) core oligosaccharide lipid A transport via ABC system (periplasm to extracellular)
   ATP [cytosol] + (enterobacterial common antigen)x4 core oligosaccharide lipid A [periplasm] + H2O [cytosol] -> ADP [cytosol] + (enterobacterial common antigen)x4 core oligosaccharide lipid A [extracellular space] + H+ [cytosol] + Phosphate [cytosol]
   Genes: lptA [EcHS_A3393] and lptB [EcHS_A3394] and EcHS_A3392 and EcHS_A4517 and EcHS_A4518
   MetaNetX MNXR97871

2. Enterobacterial common antigen transferase (flippase, cytoplasm to periplasm)
   Undecaprenyl-diphospho N-acetylglucosamine-N-acetylmannosaminuronate-N-acetamido-4,6-dideoxy-D-galactose [cytosol] -> Undecaprenyl-diphospho N-acetylglucosamine-N-acetylmannosaminuronate-N-acetamido-4,6-dideoxy-D-galactose [periplasm]
   Genes: EcHS_A4009
   MetaNetX MNXR97878

3. Enterobacterial common antigen polymerase (periplasm)
   2 Undecaprenyl-diphospho N-acetylglucosamine-N-acetylmannosaminuronate-N-acetamido-4,6-dideoxy-D-galactose -> (enterobacterial common antigen)x2 undecaprenyl-diphosphate + H+ + Undecaprenyl diphosphate  (periplasm)
   Genes: wzyE [EcHS_A4011] and EcHS_A4002
   MetaNetX MNXR97874

4. Enterobacterial common antigen polymerase (periplasm)
   (enterobacterial common antigen)x2 undecaprenyl-diphosphate + Undecaprenyl-diphospho N-acetylglucosamine-N-acetylmannosaminuronate-N-acetamido-4,6-dideoxy-D-galactose -> (enterobacterial common antigen)x3 undecaprenyl-diphosphate + H+ + Undecaprenyl diphosphate  (periplasm)
   Genes: wzyE [EcHS_A4011] and EcHS_A4002
   MetaNetX MNXR142826

5. Enterobacterial common antigen polymerase (periplasm)
   (enterobacterial common antigen)x3 undecaprenyl-diphosphate + Undecaprenyl-diphospho N-acetylglucosamine-N-acetylmannosaminuronate-N-acetamido-4,6-dideoxy-D-galactose -> (enterobacterial common antigen)x4 undecaprenyl-diphosphate + H+ + Undecaprenyl diphosphate  (periplasm)
   Genes: wzyE [EcHS_A4011] and EcHS_A4002
   MetaNetX MNXR142827

6. Lipid A core kinase (periplasm)
   Core oligosaccharide lipid A + Undecaprenyl diphosphate -> Core oligosaccharide lipid A diphosphate + Undecaprenyl phosphate  (periplasm)
   Genes: EcHS_A2312
   MetaNetX MNXR96842

7. Core oligosaccharide lipid A diphosphate transport via ABC system (periplasm to extracellular)
   ATP [cytosol] + Core oligosaccharide lipid A diphosphate [periplasm] + H2O [cytosol] -> ADP [cytosol] + Core oligosaccharide lipid A diphosphate [extracellular space] + H+ [cytosol] + Phosphate [cytosol]
   Genes: lptA [EcHS_A3393] and lptB [EcHS_A3394] and EcHS_A3392 and EcHS_A4517 and EcHS_A4518
   MetaNetX MNXR96843

8. Undecaprenyl phosphate transport (cytoplasm to periplasm)
   Undecaprenyl phosphate [periplasm] -> Undecaprenyl phosphate [cytosol]
   MetaNetX MNXR105045

9. Undecaprenyl phosphate-L-Ara4FN transferase
   Undecaprenyl phosphate + Uridine 5''-diphospho-{beta}-4-deoxy-4-formamido-L-arabinose -> Undecaprenyl phosphate-4-amino-4-formyl-L-arabinose + UDP  (cytosol)
   Genes: arnC [EcHS_A2399]
   MetaNetX MNXR105133

10. Undecaprenyl phosphate-L-Ara4FN formylase
   H2O + Undecaprenyl phosphate-4-amino-4-formyl-L-arabinose -> Formate + Undecaprenyl phosphate-4-amino-4-deoxy-L-arabinose  (cytosol)
   Genes: EcHS_A2401
   MetaNetX MNXR105132

11. Transport (cytoplasm to periplasm)
   Undecaprenyl phosphate-4-amino-4-deoxy-L-arabinose [cytosol] -> Undecaprenyl phosphate-4-amino-4-deoxy-L-arabinose [periplasm]
   Genes: EcHS_A2403 and EcHS_A2404
   MetaNetX MNXR105114

12. 4-amino-4-deoxy-L-arabinotransferase (LPS lipid A modification, periplasmic face of membrane))
   Core oligosaccharide lipid A + Undecaprenyl phosphate-4-amino-4-deoxy-L-arabinose -> 4-Amino-4-deoxy-L-arabinose modified core oligosaccharide lipid A + Undecaprenyl phosphate  (periplasm)
   Genes: arnT [EcHS_A2402]
   MetaNetX MNXR100954

13. Arabinose modified core oligosaccharide lipid A transport via ABC system (periplasm to extracellular)
   4-Amino-4-deoxy-L-arabinose modified core oligosaccharide lipid A [periplasm] + ATP [cytosol] + H2O [cytosol] -> 4-Amino-4-deoxy-L-arabinose modified core oligosaccharide lipid A [extracellular space] + ADP [cytosol] + H+ [cytosol] + Phosphate [cytosol]
   Genes: lptA [EcHS_A3393] and lptB [EcHS_A3394] and EcHS_A3392 and EcHS_A4517 and EcHS_A4518
   MetaNetX MNXR95378

14. Core oligosaccharide lipid A transport via ABC system (periplasm)
   ATP [cytosol] + Core oligosaccharide lipid A [cytosol] + H2O [cytosol] -> ADP [cytosol] + Core oligosaccharide lipid A [periplasm] + H+ [cytosol] + Phosphate [cytosol]
   Genes: msbA [EcHS_A1021]
   MetaNetX MNXR96844

15. Core oligosaccharide lipid A transport via ABC system (periplasm to extracellular)
   ATP [cytosol] + Core oligosaccharide lipid A [periplasm] + H2O [cytosol] -> ADP [cytosol] + Core oligosaccharide lipid A [extracellular space] + H+ [cytosol] + Phosphate [cytosol]
   Genes: lptA [EcHS_A3393] and lptB [EcHS_A3394] and EcHS_A3392 and EcHS_A4517 and EcHS_A4518
   MetaNetX MNXR96845

16. Core oligosaccharide lipid A:hexadecanoate transferase (n-C16:0) (extracellular membrane)
   Core oligosaccharide lipid A + H+ + Hexadecanoate (n-C16:0) -> H2O + Hepta-acylated core oligosaccharide lipid A (E. coli)  (extracellular space)
   Genes: pagP [EcHS_A0674]
   MetaNetX MNXR101078

17. Glucosyltransferase I (LPS core synthesis)
   Inner core oligosaccharide lipid A (E coli) + UDPglucose -> Glucosyl-inner core oligosaccharide lipid A + H+ + UDP  (cytosol)
   Genes: rfaG [EcHS_A3840]
   MetaNetX MNXR143137

18. KDO(2)-lipid IV A transport via ABC system (periplasm to extracellular)
   ATP [cytosol] + H2O [cytosol] + KDO(2)-lipid IV(A) [periplasm] -> ADP [cytosol] + H+ [cytosol] + KDO(2)-lipid IV(A) [extracellular space] + Phosphate [cytosol]
   Genes: lptA [EcHS_A3393] and lptB [EcHS_A3394] and EcHS_A3392 and EcHS_A4517 and EcHS_A4518
   MetaNetX MNXR100900

19. 3-deoxy -D-manno-octulosonic -acid 8-phosphate synthase, EC 2.5.1.55
   D-Arabinose 5-phosphate + H2O + Phosphoenolpyruvate -> 3-Deoxy-D-manno-octulosonate 8-phosphate + Phosphate  (cytosol)
   Genes: kdsA [EcHS_A1320]
   Rhea 14054, 14053; KEGG R03254; MetaNetX MNXR141202

20. 3-deoxy-manno-octulosonate-8-phosphatase, EC 3.1.3.45
   H2O + 3-Deoxy-D-manno-octulosonate 8-phosphate -> 3-Deoxy-D-manno-2-octulosonate + Phosphate  (cytosol)
   Genes: kdsC [EcHS_A3391]
   Rhea 11501, 11503; MetaNetX MNXR141191

21. 3-deoxy-manno-octulosonate cytidylyltransferase, EC 2.7.7.38
   CTP + 3-Deoxy-D-manno-2-octulosonate -> CMP-3-deoxy-D-manno-octulosonate + Diphosphate  (cytosol)
   Genes: kdsB [EcHS_A1025]
   Rhea 23449, 23448; MetaNetX MNXR100932

22. 3-deoxy-D-manno-octulosonic acid transferase, EC 2.4.99.12
   CMP-3-deoxy-D-manno-octulosonate + 2,3,2'3'-Tetrakis(beta-hydroxymyristoyl)-D-glucosaminyl-1,6-beta-D-glucosamine 1,4'-bisphosphate -> CMP + H+ + KDO-lipid IV(A)  (cytosol)
   Genes: waaA [EcHS_A3842]
   Rhea 28067, 28068; KEGG R04658; MetaNetX MNXR101683

23. 3-deoxy-D-manno-octulosonic acid transferase, EC 2.4.99.13
   CMP-3-deoxy-D-manno-octulosonate + KDO-lipid IV(A) -> CMP + H+ + KDO(2)-lipid IV(A)  (cytosol)
   Genes: waaA [EcHS_A3842]
   Rhea 28063, 28062; KEGG R05074, R06285; MetaNetX MNXR101684

24. Endotoxin Synthesis (lauroyl transferase), EC 2.3.1.241
   Dodecanoyl-ACP (n-C12:0ACP) + KDO(2)-lipid IV(A) -> Acyl carrier protein + KDO(2)-lipid IV(A) with laurate  (cytosol)
   Genes: htrB [EcHS_A1177]
   MetaNetX MNXR97899

25. UDP-N-acetylglucosamine acyltransferase, EC 2.3.1.129
   (R)-3-Hydroxytetradecanoyl-[acyl-carrier protein] + UDP-N-acetyl-D-glucosamine <-> Acyl carrier protein + UDP-3-O-(3-hydroxytetradecanoyl)-N-acetylglucosamine  (cytosol)
   Genes: acpP [EcHS_A1216] and lpxA [EcHS_A0183]
   KEGG R04567; MetaNetX MNXR105028

26. UDP-3-O-acetylglucosamine deacetylase, EC 3.5.1.108
   H2O + UDP-3-O-(3-hydroxytetradecanoyl)-N-acetylglucosamine -> Acetate + UDP-3-O-(3-hydroxytetradecanoyl)-D-glucosamine  (cytosol)
   Genes: lpxC [EcHS_A0102]
   Rhea 25212, 25209; KEGG R04587; MetaNetX MNXR105110

27. UDP-3-O-(3-hydroxymyristoyl)glucosamine acyltransferase, EC 2.3.1.191
   (R)-3-Hydroxytetradecanoyl-[acyl-carrier protein] + UDP-3-O-(3-hydroxytetradecanoyl)-D-glucosamine -> Acyl carrier protein + H+ + UDP-2,3-bis(3-hydroxytetradecanoyl)glucosamine  (cytosol)
   Genes: lpxD [EcHS_A0181]
   KEGG R04550; MetaNetX MNXR105007

28. Lipid A disaccaride synthase, EC 2.4.1.182
   2,3-Bis(3-hydroxytetradecanoyl)-beta-D-glucosaminyl 1-phosphate + UDP-2,3-bis(3-hydroxytetradecanoyl)glucosamine -> H+ + Lipid A Disaccharide + UDP  (cytosol)
   Genes: lpxB [EcHS_A0184]
   Rhea 22668, 22669; KEGG R04606; MetaNetX MNXR101119

29. Tetraacyldisaccharide 4'kinase, EC 2.7.1.130
   ATP + Lipid A Disaccharide -> ADP + H+ + 2,3,2'3'-Tetrakis(beta-hydroxymyristoyl)-D-glucosaminyl-1,6-beta-D-glucosamine 1,4'-bisphosphate  (cytosol)
   Genes: lpxK [EcHS_A1022]
   Rhea 20702, 20701; KEGG R04657; MetaNetX MNXR104762

30. UDP-sugar hydrolase, EC 3.6.1.54
   H2O + UDP-2,3-bis(3-hydroxytetradecanoyl)glucosamine -> 2 H+ + 2,3-Bis(3-hydroxytetradecanoyl)-beta-D-glucosaminyl 1-phosphate + UMP  (cytosol)
   Genes: lpxH [EcHS_A0599]
   Rhea 25216, 25215; KEGG R04549; MetaNetX MNXR105170

31. Endotoxin Synthesis (myristoyl transferase), EC 2.3.1.243
   KDO(2)-lipid IV(A) with laurate + Myristoyl-ACP (n-C14:0ACP) -> Acyl carrier protein + KDO(2)-lipid (A)  (cytosol)
   Genes: msbB [EcHS_A1948]
   MetaNetX MNXR97901

32. Heptosyltransferase I (LPS core synthesis), EC 2.4
   ADP-L-glycero-D-manno-heptose + KDO(2)-lipid (A) -> ADP + H+ + Heptosyl-kdo2-lipidA  (cytosol)
   Genes: rfaC [EcHS_A3832]
   Rhea 28404, 28405; MetaNetX MNXR100602

33. Heptosyltransferase II (LPS core synthesis), EC 2
   ADP-L-glycero-D-manno-heptose + Heptosyl-kdo2-lipidA -> ADP + H+ + Heptosyl-heptosyl-kdo2-lipidA  (cytosol)
   Genes: rfaF [EcHS_A3831]
   Rhea 28539, 28540; MetaNetX MNXR100604

34. LPS heptose kinase I (LPS core synthesis)
   ATP + Heptosyl-heptosyl-kdo2-lipidA -> ADP + H+ + Phospho-heptosyl-heptosyl-kdo2-lipidA  (cytosol)
   Genes: rfaP [EcHS_A3839]
   MetaNetX MNXR138511

35. Heptosyltransferase III (LPS core synthesis)
   ADP-L-glycero-D-manno-heptose + Phospho-heptosyl-heptosyl-kdo2-lipidA -> ADP + H+ + Heptosyl-phospho-heptosyl-heptosyl-kdo2-lipidA  (cytosol)
   Genes: rfaQ [EcHS_A3841]
   MetaNetX MNXR100606

36. Lipid A transport via ABC system (periplasm)
   ATP [cytosol] + H2O [cytosol] + KDO(2)-lipid (A) [cytosol] -> ADP [cytosol] + H+ [cytosol] + KDO(2)-lipid (A) [periplasm] + Phosphate [cytosol]
   Genes: msbA [EcHS_A1021]
   Rhea 35251, 35254; MetaNetX MNXR101082

37. Lipid A transport via ABC system (periplasm to extracellular)
   ATP [cytosol] + H2O [cytosol] + KDO(2)-lipid (A) [periplasm] -> ADP [cytosol] + H+ [cytosol] + KDO(2)-lipid (A) [extracellular space] + Phosphate [cytosol]
   Genes: lptA [EcHS_A3393] and lptB [EcHS_A3394] and EcHS_A3392 and EcHS_A4517 and EcHS_A4518
   MetaNetX MNXR101083

38. Lipid A:hexadecanoate transferase (n-C16:0) (extracellular membrane)
   H+ + Hexadecanoate (n-C16:0) + KDO(2)-lipid (A) -> H2O + Hepta-acylated KDO(2)-lipid (A)  (extracellular space)
   Genes: pagP [EcHS_A0674]
   MetaNetX MNXR101079

39. Phosphoethanolamine transferase (c-C16:1)
   KDO(2)-lipid (A) + Phosphatidylethanolamine (dihexadec-9enoyl, n-C16:1) -> 1,2-Diacyl-sn-glycerol (dihexadec-9-enoyl, n-C16:1) + Phosphoethanolamine KDO(2)-lipid (A)  (periplasm)
   Genes: EcHS_A3747
   MetaNetX MNXR102499

40. Phosphoethanolamine lipid A transport via ABC system (periplasm to extracellular)
   ATP [cytosol] + Phosphoethanolamine KDO(2)-lipid (A) [periplasm] + H2O [cytosol] -> ADP [cytosol] + Phosphoethanolamine KDO(2)-lipid (A) [extracellular space] + H+ [cytosol] + Phosphate [cytosol]
   Genes: lptA [EcHS_A3393] and lptB [EcHS_A3394] and EcHS_A3392 and EcHS_A4517 and EcHS_A4518
   MetaNetX MNXR97922

41. Phosphoethanolamine transferase (c-C16:1)
   KDO(2)-lipid (A) + Phosphatidylethanolamine (dioctadec-11-enoyl, n-C18:1) -> 1,2-Diacyl-sn-glycerol (dioctadec-11-enoyl, n-C18:1) + Phosphoethanolamine KDO(2)-lipid (A)  (periplasm)
   Genes: EcHS_A3747
   MetaNetX MNXR102500

42. Endotoxin Synthesis (palmitoleoyl ACP)
   Cis-hexadec-9-enoyl-[acyl-carrier protein] (n-C16:1) + KDO(2)-lipid IV(A) -> Acyl carrier protein + KDO(2)-lipid IV(A) with palmitoleoyl  (cytosol)
   Genes: EcHS_A2514
   MetaNetX MNXR97903

43. Endotoxin Synthesis (myristoyl transferase)
   KDO(2)-lipid IV(A) with palmitoleoyl + Myristoyl-ACP (n-C14:0ACP) -> Acyl carrier protein + Cold adapted KDO(2)-lipid (A)  (cytosol)
   Genes: msbB [EcHS_A1948]
   MetaNetX MNXR97904

44. Lipid (cold) A transport via ABC system (periplasm)
   ATP [cytosol] + H2O [cytosol] + Cold adapted KDO(2)-lipid (A) [cytosol] -> ADP [cytosol] + H+ [cytosol] + Cold adapted KDO(2)-lipid (A) [periplasm] + Phosphate [cytosol]
   Genes: msbA [EcHS_A1021]
   MetaNetX MNXR101077

45. Cold lipid A transport via ABC system (periplasm to extracellular)
   ATP [cytosol] + H2O [cytosol] + Cold adapted KDO(2)-lipid (A) [periplasm] -> ADP [cytosol] + H+ [cytosol] + Cold adapted KDO(2)-lipid (A) [extracellular space] + Phosphate [cytosol]
   Genes: lptA [EcHS_A3393] and lptB [EcHS_A3394] and EcHS_A3392 and EcHS_A4517 and EcHS_A4518
   MetaNetX MNXR96766

46. O16 antigen (x4) core oligosaccharide lipid A transport via ABC system (periplasm to extracellular)
   ATP [cytosol] + H2O [cytosol] + (O16 antigen)x4 core oligosaccharide lipid A [periplasm] -> ADP [cytosol] + H+ [cytosol] + (O16 antigen)x4 core oligosaccharide lipid A [extracellular space] + Phosphate [cytosol]
   Genes: lptA [EcHS_A3393] and lptB [EcHS_A3394] and EcHS_A3392 and EcHS_A4517 and EcHS_A4518
   MetaNetX MNXR102075

47. Rhamanosyl-N-acetylglucosamyl-undecaprenyl diphosphate O-acetyltransferase (LPS O16 antigen biosynthesis)
   Acetyl-CoA + Rhamanosyl-N-acetylglucosamyl-undecaprenyl diphosphate -> O-acetyl-rhamanosyl-N-acetylglucosamyl-undecaprenyl diphosphate + CoA  (cytosol)
   Genes: wbbJ
   MetaNetX MNXR102081

48. Glucosyltransferase II (LPS O16 antigen biosynthesis)
   Galactofuranosyl-glucosyl-O-acetyl-rhamanosyl-N-acetylglucosamyl-undecaprenyl diphosphate + UDPglucose -> H+ + O16 antigen undecaprenyl diphosphate + UDP  (cytosol)
   MetaNetX MNXR143259

49. Sedoheptulose 7-phosphate isomerase, EC 5.3.1.28
   Sedoheptulose 7-phosphate -> D-Glycero-D-manno-heptose 7-phosphate  (cytosol)
   Genes: gmhA [EcHS_A0250]
   KEGG R05645, R09768; MetaNetX MNXR139387

50. D-glycero-D-manno-heptose 7-phosphate kinase
   ATP + D-Glycero-D-manno-heptose 7-phosphate -> ADP + D-Glycero-D-manno-heptose 1,7-bisphosphate + H+  (cytosol)
   Genes: hldE [EcHS_A3229]
   MetaNetX MNXR143147

51. D-glycero-D-manno-heptose 1,7-bisphosphate phosphatase
   D-Glycero-D-manno-heptose 1,7-bisphosphate + H2O -> D-Glycero-D-manno-heptose 1-phosphate + Phosphate  (cytosol)
   Genes: EcHS_A0204
   MetaNetX MNXR100380

52. D-glycero-D-manno-hepose 1-phosphate adenyltransferase, EC 2.7.7.70
   ATP + D-Glycero-D-manno-heptose 1-phosphate + H+ -> ADP-D-glycero-D-manno-heptose + Diphosphate  (cytosol)
   Genes: hldE [EcHS_A3229]
   Rhea 27468, 27466; KEGG R05644; MetaNetX MNXR100378

53. ADP-D-glycero-D-manno-heptose epimerase, EC 5.1.3.20
   ADP-D-glycero-D-manno-heptose -> ADP-L-glycero-D-manno-heptose  (cytosol)
   Genes: rfaD [EcHS_A3830]
   Rhea 17579, 17578; KEGG R05176; MetaNetX MNXR95551

54. UDP-glucuronate C-4'' decarboxylase, EC 1.1.1.305
   NAD+ + UDP-D-glucuronate -> CO2 + NADH + UDP-4-keto-pyranose  (cytosol)
   Genes: arnA [EcHS_A2400]
   Rhea 24703, 24705; KEGG R07658; MetaNetX MNXR105064

55. UDP-4''-ketopentose:UDP-4-amino-4-deoxy-L-arabinose aminotransferase, EC 2.6.1.87
   L-Glutamate + UDP-4-keto-pyranose <-> 2-Oxoglutarate + Uridine 5''-diphospho-{beta}-4-deoxy-4-amino-L-arabinose  (cytosol)
   Genes: arnB [EcHS_A2398]
   Rhea 24712, 24710; KEGG R07659; MetaNetX MNXR105074

56. UDP-L-Ara4N formyltransferase, EC 2.1.2.13
   10-Formyltetrahydrofolate + Uridine 5''-diphospho-{beta}-4-deoxy-4-amino-L-arabinose -> H+ + 5,6,7,8-Tetrahydrofolate + Uridine 5''-diphospho-{beta}-4-deoxy-4-formamido-L-arabinose  (cytosol)
   Genes: arnA [EcHS_A2400]
   Rhea 24708, 24706; KEGG R07660; MetaNetX MNXR105113